Organism: Plasmodium falciparum 3D7
EC: 4.3.3.6
Specific function: Catalyzes the formation of pyridoxal 5'-phosphate from ribose 5-phosphate (RBP), glyceraldehyde 3-phosphate (G3P) and ammonia. The ammonia is provided by Pdx2. Can also use ribulose 5-phosphate and dihydroxyacetone phosphate as substrates, resulting from enzyme-catalyzed isomerization of RBP and G3P, respectively.
Domains: SOR_SNZ (PF01680)

Pathways
Biosynthesis of cofactors (map01240); pyridoxal 5'-phosphate biosynthesis; Vitamin B6 metabolism (map00750)

Gene Ontology
Biological process: vitamin B6 biosynthetic process; cellular amino acid metabolic process; response to singlet oxygen; pyridoxine biosynthetic process; pyridoxal phosphate biosynthetic process
Cellular component: cytosol
Molecular function: glutaminase activity; catalytic activity; identical protein binding; pyridoxal 5'-phosphate synthase (glutamine hydrolysing) activity; amine-lyase activity

References
PMID 12368864, PMID 12368867, PMID 16339145, PMID 18350152, PMID 22244765

Protein: Pyridoxal 5'-phosphate synthase subunit Pdx1 (gene PDX1, UniProt C6KT50, HMDBP13080); also called PLP synthase subunit Pdx1